Regulon: sigW regulon
Organism: Bacillus subtilis 168
Source: CoryneRegNet 7
Regulator gene: BSU_01730, RNA polymerase ECF(extracytoplasmic function)-type sigma factor W

Targets (26):
Operon starting at BSU_00570
  - divIC (BSU_00620), cell-division initiation protein: site TTTGAAACTTCTTCCTGTGAAAATGCGTCTAACTTTTAGACG, experimental (DBTBS), PMID 9683469, 12207695
- pbpX (BSU_16950), penicillin-binding endopeptidase X (lysozyme resistance): site TTTTTGACAACTTTTTTAGGGCTTTATTCGTCTAACAAA, experimental (DBTBS), PMID 14762009
Operon starting at BSU_06180
  - pspA (BSU_06180), phage shock protein A homolog regulator; prophage region 3: site AAAAGTGAAACTTTTAACGATAATAAATAGTATATGTAACAAGGG, experimental (DBTBS), PMID 11454200, 11866510, 12207695
Operon starting at BSU_01730
  - sigW (BSU_01730), RNA polymerase ECF(extracytoplasmic function)-type sigma factor W: site AAAATTGAAACCTTTTGAAACGAAGCTCGTATACATACAGACC, experimental (DBTBS), PMID 9987136, 12207695
Operon starting at BSU_29530
  - sppA (BSU_29530), signal peptide peptidase: site TGAAGTGAAACATTTTTCATATTGAATCGTATAATGAGAGA, experimental (DBTBS), PMID 9987136, 12207695
Operon starting at BSU_00250
  - xpaC (BSU_00250), putative phosphatase: site GAAGATGAAACTTGTTTAAGGATTGAACGTAGTAGATAATAAT, experimental (DBTBS), PMID 9987136, 12207695
- ybfO (BSU_02310), putative exported hydrolase: site GAAAAGGAAACTTTTTCTATATCTATCTCGTAATGACTA, experimental (DBTBS), PMID 11866510, 12207695
Operon starting at BSU_02890
  - yceC (BSU_02890), putative stress adaptation protein (tellurite resistance): site TTTTACGAAACTTTGATATAATAACAAACGTATATATTAGTAA, experimental (DBTBS), PMID 11866510, 12207695
Operon starting at BSU_06290
  - yeaA (BSU_06290), hypothetical protein: site CTTTATGAAACCTTTGGCCCTATTTATCGTATTACGTAAAAAC, experimental (DBTBS), PMID 9987136, 12207695
- yqjL (BSU_23830), putative hydrolase: site TTAGAGAAACGATCGGCTAAGGTTCTCCGTCTCCCTAG, experimental (DBTBS), PMID 11866510, 12207695
- ysdB (BSU_28830), hypothetical protein: site AAAAGTGAAACCTTTTTCTATGCTTTTCGTATTACATCAGATC, experimental (DBTBS), PMID 9987136, 12207695
Operon starting at BSU_30010
  - ythP (BSU_30010), putative ABC transporter (ATP-binding protein): site GTTAAAGAAACTTTTTTTATTCTATTTCGTAGTAAATT, experimental (DBTBS), PMID 11866510, 12207695
Operon starting at BSU_35130
  - yvlA (BSU_35130), hypothetical protein: site GAATTTGAAACCTGAAGAGATTTTAAACGTATAAATAAGTAAA, experimental (DBTBS), PMID 9987136, 12207695
- ywrE (BSU_36090), hypothetical protein: site TTTTATGAAACGTTTTTCCTTTTTCTTCGTATAAAGGTAGATT, experimental (DBTBS), PMID 9987136, 12207695
Operon starting at BSU_34440
  - pbpE (BSU_34440), penicillin-binding protein 4*: site ATATTTGAAACGTTAGTAGGTTAGTAACGTACAGAGATATGGG, experimental (DBTBS), PMID 9987136, 8491712, 12207695
Operon starting at BSU_04590
  - ydbS (BSU_04590), resistance to heterologous antibiotics: site AAGAATGAAACCTTTCTGTAAAAGAGACGTATAAATAACGACG, experimental (DBTBS), PMID 9987136, 12207695
Operon starting at BSU_11490
  - yjbC (BSU_11490), putative thiol oxidation management factor; putative acetyltransferase: site AAAAATGAAACCATGGCGGAAGTTCGCACGTCTTTATAGATGTA, experimental (DBTBS), PMID 10913081, 11866510, 12207695
- yjoB (BSU_12420), informational ATPase possibly involved in protein degradation: site TGGGATGAAACAAAATGCTATGTCAATCGTATATATAACGTTC, experimental (DBTBS), PMID 9987136, 12207695
- yoaF (BSU_18580), hypothetical protein: site AATAATGAAACCCGGAGTATGCCAAGCCCGTATAACATA, experimental (DBTBS), PMID 11866510, 12207695
- yoaG (BSU_18590), putative phage-related membrane protein: site ATTTTTGAAACCTTTTATTAGCGCATTGCGTATAGCACG, experimental (DBTBS), PMID 11866510, 12207695
- yobJ (BSU_18980), conserved protein of unknown function; putative defective prophage 6: site TTATATGAAACCTTTTTTATTTTAGCCCGTATTAAAAGTAAAT, experimental (DBTBS), PMID 9987136, 12207695
- yozO (BSU_19290), hypothetical protein: site AATATTGAAACTTTTTTCTCTATATGTGCGTATTACTTG, experimental (DBTBS), PMID 11866510, 12207695
- yrhH (BSU_27180), putative methyltransferase: site TCTATTGAAACATTTTTCAATACATTGCCGTCTAGTTGGTACCTT, experimental (DBTBS), PMID 9636707, 9683469, 12207695
- ywnJ (BSU_36540), putative integral inner membrane protein: site TTTTTTTCTGTTACTTTTTGCTTTGTTTTACCGTCTATGTAGTTACATGTAGG, experimental (DBTBS), PMID 12207695, 14762009
Operon starting at BSU_38930
  - yxjI (BSU_38940), hypothetical protein: site GAGCCTGAAACCTTTTCGCCACCTATCCGTAATTTCATACAAG, experimental (DBTBS), PMID 9987136, 12207695
- yxzE (BSU_38790), putative bacteriocin: site TGAAATGAAACCGGTCAGCGTTTCATCCGTATAACAGATATGG, experimental (DBTBS), PMID 9987136
